PRP19-associated complex
Organism: Saccharomyces cerevisiae S288C
Complex Portal accession: CPX-1651
Also called: CWC complex; NTC-associated complex; Nineteen-associated complex; NTC/PRP19 complex

Required for defining the specificity of interaction of the U5 and U6 small nuclear ribonucleoprotein particles with the 5' splice site to stabilize their association with the spliceosome after U4 is dissociated.

Gene Ontology: mRNA splicing, via spliceosome (GO:0000398); Prp19 complex (GO:0000974)

Components:
PRP9 (Pre-mRNA-splicing factor PRP9, UniProt P19736)
ISY1 (Pre-mRNA-splicing factor ISY1, UniProt P21374)
PRP22 (Pre-mRNA-splicing factor ATP-dependent RNA helicase PRP22, UniProt P24384)
BUD31 (Pre-mRNA-splicing factor BUD31, UniProt P25337)
PRP45 (Pre-mRNA-processing protein 45, UniProt P28004)
YJU2 (Splicing factor YJU2, UniProt P28320)
PRP19 (Pre-mRNA-processing factor 19, UniProt P32523)
PRP21 (Pre-mRNA-splicing factor PRP21, UniProt P32524)
BRR2 (Pre-mRNA-splicing helicase BRR2, UniProt P32639)
PRP8 (Pre-mRNA-splicing factor 8, UniProt P33334)
SNU114 (Pre-mRNA-splicing factor SNU114, UniProt P36048)
ECM2 (Pre-mRNA-splicing factor SLT11, UniProt P38241)
NTC20 (Pre-mRNA-splicing factor NTC20, UniProt P38302)
SMB1 (Small nuclear ribonucleoprotein-associated protein B, UniProt P40018)
IST3 (U2 snRNP component IST3, UniProt P40565)
MSL1 (U2 small nuclear ribonucleoprotein B'', UniProt P40567)
CDC40 (Pre-mRNA-processing factor 17, UniProt P40968)
SMD3 (Small nuclear ribonucleoprotein Sm D3, UniProt P43321)
BUD13 (Pre-mRNA-splicing factor CWC26, UniProt P46947)
HSH155 (U2 snRNP component HSH155, UniProt P49955)
CWC23 (Pre-mRNA-splicing factor CWC23, UniProt P52868)
SYF2 (Pre-mRNA-splicing factor SYF2, UniProt P53277)
CWC22 (Pre-mRNA-splicing factor CWC22, UniProt P53333)
CWC24 (Pre-mRNA-splicing factor CWC24, UniProt P53769)
CWC25 (Pre-mRNA-splicing factor CWC25, UniProt P53854)
SMX3 (Small nuclear ribonucleoprotein F, UniProt P54999)
SMD1 (Small nuclear ribonucleoprotein Sm D1, UniProt Q02260)
SPP2 (Pre-mRNA-splicing factor SPP2, UniProt Q02521)
CUS1 (Cold sensitive U2 snRNA suppressor 1, UniProt Q02554)
CWC27 (Peptidyl-prolyl isomerase CWC27, UniProt Q02770)
SLU7 (Pre-mRNA-splicing factor SLU7, UniProt Q02775)
CWC21 (Pre-mRNA-splicing factor CWC21, UniProt Q03375)
CEF1 (Pre-mRNA-splicing factor CEF1, UniProt Q03654)
CWC15 (Pre-mRNA-splicing factor CWC15, UniProt Q03772)
SYF1 (Pre-mRNA-splicing factor SYF1, UniProt Q04048)
RSE1 (Pre-mRNA-splicing factor RSE1, UniProt Q04693)
SNT309 (Pre-mRNA-splicing factor SNT309, UniProt Q06091)
SMD2 (Small nuclear ribonucleoprotein Sm D2, UniProt Q06217)
PRP11 (Pre-mRNA-splicing factor PRP11, UniProt Q07350)
LEA1 (U2 small nuclear ribonucleoprotein A', UniProt Q08963)
CWC2 (Pre-mRNA-splicing factor CWC2, UniProt Q12046)
CLF1 (Pre-mRNA-splicing factor CLF1, UniProt Q12309)
PRP46 (Pre-mRNA-splicing factor PRP46, UniProt Q12417)

Evidence: physical interaction evidence used in manual assertion (ECO:0000353); intact:EBI-538568
References: PMID 23742842